irge4 (ZFIN:ZDB-GENE-051212-2)
Organism: Danio rerio
Type: Gene Ontology causal activity model

Annotated activities:
- irge4 has GTP binding [sequence similarity: PMID 16277747]
- irge4 has GTPase activity [sequence similarity: PMID 16277747]